MNXR172496: reaction in the MetaNetX namespace

Reaction: KPR-NADP+ complex + 2-dehydropantoate = KPR-NADP+-2-Dehydropantoate complex
Not balanced or not checked.

The same reaction in each source database:
- SABIO-RK 14660: 2-Dehydropantoate + KPR-NADP+ complex = KPR-NADP+-2-Dehydropantoate complex
